MNXR137838: L-tyrosine,NADPH:oxygen oxidoreductase (N-hydroxylating, decarboxylating)

Reaction: (Z)-(4-hydroxyphenyl)acetaldehyde oxime (MNXM1370908) + CO2 (MNXM13) + 2 NADP(+) (MNXM5) + 3 H2O (WATER) = 2 H(+) (MNXM1) + 2 O2 (MNXM735438) + 2 NADPH (MNXM738702) + L-tyrosine (MNXM76)
Mass and charge balanced.
Compounds:
- (Z)-(4-hydroxyphenyl)acetaldehyde oxime (MNXM1370908; chebi:15667), C8H9NO2, charge 0, SMILES O/N=C\CC1=CC=C(O)C=C1
- CO2 (MNXM13; chebi:16526), CO2, charge 0, SMILES O=C=O
- NADP(+) (MNXM5; chebi:58349), C21H25N7O17P3, charge -3, SMILES NC(=O)C1=CC=C[N+]([C@@H]2O[C@H](COP(=O)([O-])OP(=O)([O-])OC[C@H]3O[C@@H](N4C=NC5=C4N=CN=C5N)[C@H](OP(=O)([O-])[O-])[C@@H]3O)[C@@H](O)[C@H]2O)=C1
- H2O (WATER; mnx:WATER), H2O, charge 0, SMILES [H]O[H]
- H(+) (MNXM1; mnx:PROTON), H, charge 1, SMILES [H+]
- O2 (MNXM735438; chebi:15379), O2, charge 0, SMILES O=O
- NADPH (MNXM738702; chebi:57783), C21H26N7O17P3, charge -4, SMILES NC(=O)C1=CN([C@@H]2O[C@H](COP(=O)([O-])OP(=O)([O-])OC[C@H]3O[C@@H](N4C=NC5=C4N=CN=C5N)[C@H](OP(=O)([O-])[O-])[C@@H]3O)[C@@H](O)[C@H]2O)C=CC1
- L-tyrosine (MNXM76; chebi:58315), C9H11NO3, charge 0, SMILES [NH3+][C@@H](CC1=CC=C(O)C=C1)C(=O)[O-]
EC numbers: 1.14.13.41 (Transferred entry: 1.14.14.36)

The same reaction in each source database:
- ModelSEED rxn13966 (L-tyrosine,NADPH:oxygen oxidoreductase (N-hydroxylating, decarboxylating); L-tyrosine,NADPH:oxygen oxidoreductase (N-hydroxylating,decarboxylating); R08656; tyrosine N-monooxygenase): 2 NADPH + 2 O2 + 2 H+ + L-Tyrosine = 3 H2O + 2 NADP + CO2 + (Z)-4-Hydroxyphenylacetaldehyde-oxime
